Organism: Escherichia coli
Category: Protein Pathway / Gene Regulatory; Transport/Degradation; Cellular Response

Description:
The malto dextrin uptake operon involves the genes malK, lamB, and malM. The operon's transcription can be activated by having MalT-Maltotriose-ATP DNA-binding transcriptional activator bind to -230.5, -220.5, -74.5, -64.5 or -40.5 bp from the promoter. The operon's transcription can also be activated by CRP-cAMP DNA-binding transcriptional dual regulator binding to -195.5, -166.5, -132.5, or -100.5 bp from the promoter.

Steps:
1. CRP-cAMP DNA-binding transcriptional dual regulator (crp) => CRP-cAMP DNA-binding transcriptional dual regulator (crp) (the change is not specified)
2. RNA polymerase sigma 70 (rpoC, rpoB, rpoA, rpoD) => RNA polymerase sigma 70 (rpoC, rpoB, rpoA, rpoD) (the change is not specified)
3. RNA polymerase sigma 70 (rpoC, rpoB, rpoA, rpoD) => Promoter + RNA polymerase sigma 70 (rpoC, rpoB, rpoA, rpoD)

Proteins:
DNA-directed RNA polymerase subunit beta (rpoB, P0A8V2); DNA-directed RNA polymerase subunit beta' (rpoC, P0A8T7); cAMP-activated global transcriptional regulator CRP (crp, P0ACJ8); RNA polymerase, sigma 70 (sigma D) factor (rpoD, P00579); DNA-directed RNA polymerase subunit alpha (rpoA, P0A7Z4)

References:
PMID 9529892, PMID 21768388, PMID 14529615, PMID 1569008, PMID 2664421, PMID 2538630, PMID 11013224, PMID 2016744, PMID 9000616, PMID 3102747, PMID 1824723, PMID 6266829, PMID 8265357, PMID 9278503, PMID 6379605, PMID 2235479, PMID 323055, PMID 6287430, PMID 6278450

Pathway: Operon: Malto Dextrins Uptake II (SMP0002257, PW002325)